LEF1 (Homo sapiens): relations recorded in INOH
The pairs below are inferred automatically from reactions and complexes. Any citations are for those, not for the pair itself. Where INOH names a whole class, such as kinases, every member is listed, tested or not.

LEF1 has its state changed by SFN [PMID 15066285, 15473860]; YWHAB [PMID 15066285, 15473860]; YWHAE [PMID 15066285, 15473860]; YWHAG [PMID 15066285, 15473860]; YWHAH [PMID 15066285, 15473860]; YWHAQ [PMID 15066285, 15473860]; YWHAZ [PMID 15066285, 15473860].
LEF1 has its transport controlled by SFN [PMID 15066285, 15473860]; YWHAB [PMID 15066285, 15473860]; YWHAE [PMID 15066285, 15473860]; YWHAG [PMID 15066285, 15473860]; YWHAH [PMID 15066285, 15473860]; YWHAQ [PMID 15066285, 15473860]; YWHAZ [PMID 15066285, 15473860].